Decreased, Triiodothyronine (T3) in tissues leads to Increased, Thyroid-stimulating hormone (TSH)
Key event relationship 2238, AOP-Wiki
Upstream event: Decreased, Triiodothyronine (T3) in tissues
Downstream event: Increased, Thyroid-stimulating hormone (TSH)

Taxa (evidence): African clawed frog

Part of:
- Type II iodothyronine deiodinase (DIO2) inhibition leading to altered amphibian metamorphosis (AOP 190)